MNXR132007: reaction in the MetaNetX namespace

Reaction: Caspase-3 cleaved (MNXM162668) + XIAP (MNXM162870) = Caspase-3 cleaved-XIAP complex (MNXM164667)
Not balanced or not checked.
Compounds:
- Caspase-3 cleaved (MNXM162668; sabiorkM:28789)
- XIAP (MNXM162870; sabiorkM:28792)
- Caspase-3 cleaved-XIAP complex (MNXM164667; sabiorkM:28794)

The same reaction in each source database:
- SABIO-RK 13392: Caspase-3 cleaved + XIAP = Caspase-3 cleaved-XIAP complex
